Curated chemical-gene interactions, Comparative Toxicogenomics Database (part 1 of 7)
Organism: Mus musculus

The compound results in increased expression of mRNA:
- Cpt1a, Cyp2a5, Cyp2c29, Defb1, Dgat1, Fabp1, Gadd45b, Gck, Gpam, Gsta2, Pklr, Slc27a2 (PMID 36716866)

The compound results in decreased expression of mRNA:
- Fasn, Nudt7, Pparg, Ppp1r10 (PMID 36716866)

The compound results in increased expression of protein:
- Pparg (PMID 36716866)

Interactions in context:
- [the compound results in increased abundance of N-(1,3-dimethylbutyl)-N'-phenyl-p-phenylenediamine quinone] which results in increased expression of AARS2 mRNA (PMID 38574660)
- [the compound results in increased abundance of N-(1,3-dimethylbutyl)-N'-phenyl-p-phenylenediamine quinone] which results in decreased expression of ABAT mRNA (PMID 38574660)
- [the compound results in increased abundance of N-(1,3-dimethylbutyl)-N'-phenyl-p-phenylenediamine quinone] which results in decreased expression of ABCA1 mRNA (PMID 38574660)
- [the compound results in increased abundance of N-(1,3-dimethylbutyl)-N'-phenyl-p-phenylenediamine quinone] which results in decreased expression of ABCA9 mRNA (PMID 38574660)
- [the compound results in increased abundance of N-(1,3-dimethylbutyl)-N'-phenyl-p-phenylenediamine quinone] which results in decreased expression of ABCC1 mRNA (PMID 38574660)
- [the compound results in increased abundance of N-(1,3-dimethylbutyl)-N'-phenyl-p-phenylenediamine quinone] which results in increased expression of ABCC3 mRNA (PMID 38574660)
- [the compound results in increased abundance of N-(1,3-dimethylbutyl)-N'-phenyl-p-phenylenediamine quinone] which results in decreased expression of ABCC5 mRNA (PMID 38574660)
- [the compound results in increased abundance of N-(1,3-dimethylbutyl)-N'-phenyl-p-phenylenediamine quinone] which results in decreased expression of ABCC8 mRNA (PMID 38574660)
- [the compound results in increased abundance of N-(1,3-dimethylbutyl)-N'-phenyl-p-phenylenediamine quinone] which results in increased expression of ABHD16B mRNA (PMID 38574660)
- [the compound results in increased abundance of N-(1,3-dimethylbutyl)-N'-phenyl-p-phenylenediamine quinone] which results in increased expression of ABHD17A mRNA (PMID 38574660)
- [the compound results in increased abundance of N-(1,3-dimethylbutyl)-N'-phenyl-p-phenylenediamine quinone] which results in increased expression of ABHD8 mRNA (PMID 38574660)
- [the compound results in increased abundance of N-(1,3-dimethylbutyl)-N'-phenyl-p-phenylenediamine quinone] which results in decreased expression of ABI1 mRNA (PMID 38574660)
- [the compound results in increased abundance of N-(1,3-dimethylbutyl)-N'-phenyl-p-phenylenediamine quinone] which results in decreased expression of ABL2 mRNA (PMID 38574660)
- [the compound results in increased abundance of N-(1,3-dimethylbutyl)-N'-phenyl-p-phenylenediamine quinone] which results in decreased expression of ACADL mRNA (PMID 38574660)
- [the compound results in increased abundance of N-(1,3-dimethylbutyl)-N'-phenyl-p-phenylenediamine quinone] which results in increased expression of ACER2 mRNA (PMID 38574660)
- [the compound results in increased abundance of N-(1,3-dimethylbutyl)-N'-phenyl-p-phenylenediamine quinone] which results in decreased expression of ACO1 mRNA (PMID 38574660)
- [the compound results in increased abundance of N-(1,3-dimethylbutyl)-N'-phenyl-p-phenylenediamine quinone] which results in decreased expression of ACSS1 mRNA (PMID 38574660)
- [the compound results in increased abundance of N-(1,3-dimethylbutyl)-N'-phenyl-p-phenylenediamine quinone] which results in increased expression of ACTL7A mRNA (PMID 38574660)
- [the compound results in increased abundance of N-(1,3-dimethylbutyl)-N'-phenyl-p-phenylenediamine quinone] which results in decreased expression of ACTR3 mRNA (PMID 38574660)
- [the compound results in increased abundance of N-(1,3-dimethylbutyl)-N'-phenyl-p-phenylenediamine quinone] which results in increased expression of ACTRT2 mRNA (PMID 38574660)
- [the compound results in increased abundance of N-(1,3-dimethylbutyl)-N'-phenyl-p-phenylenediamine quinone] which results in increased expression of ADAM1A mRNA (PMID 38574660)
- [the compound results in increased abundance of N-(1,3-dimethylbutyl)-N'-phenyl-p-phenylenediamine quinone] which results in decreased expression of ADAMTS5 mRNA (PMID 38574660)
- [the compound results in increased abundance of N-(1,3-dimethylbutyl)-N'-phenyl-p-phenylenediamine quinone] which results in decreased expression of ADD1 mRNA (PMID 38574660)
- [the compound results in increased abundance of N-(1,3-dimethylbutyl)-N'-phenyl-p-phenylenediamine quinone] which results in increased expression of ADGRA2 mRNA (PMID 38574660)
- [the compound results in increased abundance of N-(1,3-dimethylbutyl)-N'-phenyl-p-phenylenediamine quinone] which results in decreased expression of ADGRA3 mRNA (PMID 38574660)
- [the compound results in increased abundance of N-(1,3-dimethylbutyl)-N'-phenyl-p-phenylenediamine quinone] which results in decreased expression of ADGRE5 mRNA (PMID 38574660)
- [the compound results in increased abundance of N-(1,3-dimethylbutyl)-N'-phenyl-p-phenylenediamine quinone] which results in increased expression of ADIPOQ mRNA (PMID 38574660)
- [the compound results in increased abundance of N-(1,3-dimethylbutyl)-N'-phenyl-p-phenylenediamine quinone] which results in increased expression of ADISSP mRNA (PMID 38574660)
- [the compound results in increased abundance of N-(1,3-dimethylbutyl)-N'-phenyl-p-phenylenediamine quinone] which results in decreased expression of ADK mRNA (PMID 38574660)
- [the compound results in increased abundance of N-(1,3-dimethylbutyl)-N'-phenyl-p-phenylenediamine quinone] which results in decreased expression of AGL mRNA (PMID 38574660)
- [the compound results in increased abundance of N-(1,3-dimethylbutyl)-N'-phenyl-p-phenylenediamine quinone] which results in decreased expression of AGPAT4 mRNA (PMID 38574660)
- [the compound results in increased abundance of N-(1,3-dimethylbutyl)-N'-phenyl-p-phenylenediamine quinone] which results in decreased expression of AGPS mRNA (PMID 38574660)
- [the compound results in increased abundance of N-(1,3-dimethylbutyl)-N'-phenyl-p-phenylenediamine quinone] which results in increased expression of AIF1 mRNA (PMID 38574660)
- [the compound results in increased abundance of N-(1,3-dimethylbutyl)-N'-phenyl-p-phenylenediamine quinone] which results in increased expression of AK1 mRNA (PMID 38574660)
- [the compound results in increased abundance of N-(1,3-dimethylbutyl)-N'-phenyl-p-phenylenediamine quinone] which results in increased expression of AKAP1 mRNA (PMID 38574660)
- [the compound results in increased abundance of N-(1,3-dimethylbutyl)-N'-phenyl-p-phenylenediamine quinone] which results in increased expression of AKNAOS mRNA (PMID 38574660)
- [the compound results in increased abundance of N-(1,3-dimethylbutyl)-N'-phenyl-p-phenylenediamine quinone] which results in decreased expression of AKR1C13 mRNA (PMID 38574660)
- [the compound results in increased abundance of N-(1,3-dimethylbutyl)-N'-phenyl-p-phenylenediamine quinone] which results in decreased expression of AKR1C14 mRNA (PMID 38574660)
- [the compound results in increased abundance of N-(1,3-dimethylbutyl)-N'-phenyl-p-phenylenediamine quinone] which results in decreased expression of AKR1CL mRNA (PMID 38574660)
- [the compound results in increased abundance of N-(1,3-dimethylbutyl)-N'-phenyl-p-phenylenediamine quinone] which results in increased expression of ALAS1 mRNA (PMID 38574660)
- [the compound results in increased abundance of N-(1,3-dimethylbutyl)-N'-phenyl-p-phenylenediamine quinone] which results in decreased expression of ALDH1A1 mRNA (PMID 38574660)
- [the compound results in increased abundance of N-(1,3-dimethylbutyl)-N'-phenyl-p-phenylenediamine quinone] which results in decreased expression of ALDH1A7 mRNA (PMID 38574660)
- [the compound results in increased abundance of N-(1,3-dimethylbutyl)-N'-phenyl-p-phenylenediamine quinone] which results in increased expression of ALDH3B1 mRNA (PMID 38574660)
- [the compound results in increased abundance of N-(1,3-dimethylbutyl)-N'-phenyl-p-phenylenediamine quinone] which results in increased expression of ALDH3B2 mRNA (PMID 38574660)
- [the compound results in increased abundance of N-(1,3-dimethylbutyl)-N'-phenyl-p-phenylenediamine quinone] which results in increased expression of ALDH3B3 mRNA (PMID 38574660)
- [the compound results in increased abundance of N-(1,3-dimethylbutyl)-N'-phenyl-p-phenylenediamine quinone] which results in decreased expression of ALDH6A1 mRNA (PMID 38574660)
- [the compound results in increased abundance of N-(1,3-dimethylbutyl)-N'-phenyl-p-phenylenediamine quinone] which results in decreased expression of ALG10B mRNA (PMID 38574660)
- [the compound results in increased abundance of N-(1,3-dimethylbutyl)-N'-phenyl-p-phenylenediamine quinone] which results in increased expression of ALKBH4 mRNA (PMID 38574660)
- [the compound results in increased abundance of N-(1,3-dimethylbutyl)-N'-phenyl-p-phenylenediamine quinone] which results in decreased expression of AMD1 mRNA (PMID 38574660)
- [the compound results in increased abundance of N-(1,3-dimethylbutyl)-N'-phenyl-p-phenylenediamine quinone] which results in increased expression of AMDHD2 mRNA (PMID 38574660)
- [the compound results in increased abundance of N-(1,3-dimethylbutyl)-N'-phenyl-p-phenylenediamine quinone] which results in decreased expression of AMMECR1 mRNA (PMID 38574660)
- [the compound results in increased abundance of N-(1,3-dimethylbutyl)-N'-phenyl-p-phenylenediamine quinone] which results in decreased expression of ANAPC4 mRNA (PMID 38574660)
- [the compound results in increased abundance of N-(1,3-dimethylbutyl)-N'-phenyl-p-phenylenediamine quinone] which results in decreased expression of ANGEL2 mRNA (PMID 38574660)
- [the compound results in increased abundance of N-(1,3-dimethylbutyl)-N'-phenyl-p-phenylenediamine quinone] which results in decreased expression of ANK mRNA (PMID 38574660)
- [the compound results in increased abundance of N-(1,3-dimethylbutyl)-N'-phenyl-p-phenylenediamine quinone] which results in increased expression of ANKRD54 mRNA (PMID 38574660)
- [the compound results in increased abundance of N-(1,3-dimethylbutyl)-N'-phenyl-p-phenylenediamine quinone] which results in increased expression of ANKRD60 mRNA (PMID 38574660)
- [the compound results in increased abundance of N-(1,3-dimethylbutyl)-N'-phenyl-p-phenylenediamine quinone] which results in decreased expression of ANO1 mRNA (PMID 38574660)
- [the compound results in increased abundance of N-(1,3-dimethylbutyl)-N'-phenyl-p-phenylenediamine quinone] which results in decreased expression of AOX1 mRNA (PMID 38574660)
- [the compound results in increased abundance of N-(1,3-dimethylbutyl)-N'-phenyl-p-phenylenediamine quinone] which results in decreased expression of AP3M1 mRNA (PMID 38574660)
- [the compound results in increased abundance of N-(1,3-dimethylbutyl)-N'-phenyl-p-phenylenediamine quinone] which results in decreased expression of AP4E1 mRNA (PMID 38574660)
- [the compound results in increased abundance of N-(1,3-dimethylbutyl)-N'-phenyl-p-phenylenediamine quinone] which results in increased expression of APBA3 mRNA (PMID 38574660)
- [the compound results in increased abundance of N-(1,3-dimethylbutyl)-N'-phenyl-p-phenylenediamine quinone] which results in decreased expression of APC mRNA (PMID 38574660)
- [the compound results in increased abundance of N-(1,3-dimethylbutyl)-N'-phenyl-p-phenylenediamine quinone] which results in decreased expression of APCDD1 mRNA (PMID 38574660)
- [the compound results in increased abundance of N-(1,3-dimethylbutyl)-N'-phenyl-p-phenylenediamine quinone] which results in increased expression of APOH mRNA (PMID 38574660)
- [the compound results in increased abundance of N-(1,3-dimethylbutyl)-N'-phenyl-p-phenylenediamine quinone] which results in decreased expression of APPL1 mRNA (PMID 38574660)
- [the compound results in increased abundance of N-(1,3-dimethylbutyl)-N'-phenyl-p-phenylenediamine quinone] which results in decreased expression of APPL2 mRNA (PMID 38574660)
- [the compound results in increased abundance of N-(1,3-dimethylbutyl)-N'-phenyl-p-phenylenediamine quinone] which results in increased expression of APRT mRNA (PMID 38574660)
- [the compound results in increased abundance of N-(1,3-dimethylbutyl)-N'-phenyl-p-phenylenediamine quinone] which results in decreased expression of AQP8 mRNA (PMID 38574660)
- [the compound results in increased abundance of N-(1,3-dimethylbutyl)-N'-phenyl-p-phenylenediamine quinone] which results in increased expression of ARC mRNA (PMID 38574660)
- [the compound results in increased abundance of N-(1,3-dimethylbutyl)-N'-phenyl-p-phenylenediamine quinone] which results in decreased expression of ARHGAP21 mRNA (PMID 38574660)
- [the compound results in increased abundance of N-(1,3-dimethylbutyl)-N'-phenyl-p-phenylenediamine quinone] which results in decreased expression of ARHGAP31 mRNA (PMID 38574660)
- [the compound results in increased abundance of N-(1,3-dimethylbutyl)-N'-phenyl-p-phenylenediamine quinone] which results in decreased expression of ARHGAP32 mRNA (PMID 38574660)
- [the compound results in increased abundance of N-(1,3-dimethylbutyl)-N'-phenyl-p-phenylenediamine quinone] which results in increased expression of ARHGAP33OS mRNA (PMID 38574660)
- [the compound results in increased abundance of N-(1,3-dimethylbutyl)-N'-phenyl-p-phenylenediamine quinone] which results in increased expression of ARHGEF10L mRNA (PMID 38574660)
- [the compound results in increased abundance of N-(1,3-dimethylbutyl)-N'-phenyl-p-phenylenediamine quinone] which results in decreased expression of ARL15 mRNA (PMID 38574660)
- [the compound results in increased abundance of N-(1,3-dimethylbutyl)-N'-phenyl-p-phenylenediamine quinone] which results in decreased expression of ARL5A mRNA (PMID 38574660)
- [the compound results in increased abundance of N-(1,3-dimethylbutyl)-N'-phenyl-p-phenylenediamine quinone] which results in increased expression of ARL9 mRNA (PMID 38574660)
- [the compound results in increased abundance of N-(1,3-dimethylbutyl)-N'-phenyl-p-phenylenediamine quinone] which results in increased expression of ARMC12 mRNA (PMID 38574660)
- [the compound results in increased abundance of N-(1,3-dimethylbutyl)-N'-phenyl-p-phenylenediamine quinone] which results in decreased expression of ARX mRNA (PMID 38574660)
- [the compound results in increased abundance of N-(1,3-dimethylbutyl)-N'-phenyl-p-phenylenediamine quinone] which results in decreased expression of ASAH2 mRNA (PMID 38574660)
- [the compound results in increased abundance of N-(1,3-dimethylbutyl)-N'-phenyl-p-phenylenediamine quinone] which results in decreased expression of ASAH2 protein (PMID 38574660)
- [the compound results in increased abundance of N-(1,3-dimethylbutyl)-N'-phenyl-p-phenylenediamine quinone] which results in increased expression of ASB1 mRNA (PMID 38574660)
- [the compound results in increased abundance of N-(1,3-dimethylbutyl)-N'-phenyl-p-phenylenediamine quinone] which results in increased expression of ASB4 mRNA (PMID 38574660)
- [the compound results in increased abundance of N-(1,3-dimethylbutyl)-N'-phenyl-p-phenylenediamine quinone] which results in increased expression of ASB8 mRNA (PMID 38574660)
- [the compound results in increased abundance of N-(1,3-dimethylbutyl)-N'-phenyl-p-phenylenediamine quinone] which results in increased expression of ASB9 mRNA (PMID 38574660)
- [the compound results in increased abundance of N-(1,3-dimethylbutyl)-N'-phenyl-p-phenylenediamine quinone] which results in decreased expression of ASPM mRNA (PMID 38574660)
- [the compound results in increased abundance of N-(1,3-dimethylbutyl)-N'-phenyl-p-phenylenediamine quinone] which results in decreased expression of ATAD2 mRNA (PMID 38574660)
- [the compound results in increased abundance of N-(1,3-dimethylbutyl)-N'-phenyl-p-phenylenediamine quinone] which results in decreased expression of ATM mRNA (PMID 38574660)
- [the compound results in increased abundance of N-(1,3-dimethylbutyl)-N'-phenyl-p-phenylenediamine quinone] which results in decreased expression of ATP1A2 mRNA (PMID 38574660)
- [the compound results in increased abundance of N-(1,3-dimethylbutyl)-N'-phenyl-p-phenylenediamine quinone] which results in decreased expression of ATP1B1 mRNA (PMID 38574660)
- [the compound results in increased abundance of N-(1,3-dimethylbutyl)-N'-phenyl-p-phenylenediamine quinone] which results in decreased expression of ATP2B1 mRNA (PMID 38574660)
- [the compound results in increased abundance of N-(1,3-dimethylbutyl)-N'-phenyl-p-phenylenediamine quinone] which results in decreased expression of ATP2B3 mRNA (PMID 38574660)
- [the compound results in increased abundance of N-(1,3-dimethylbutyl)-N'-phenyl-p-phenylenediamine quinone] which results in decreased expression of ATP6 mRNA (PMID 38574660)
- [the compound results in increased abundance of N-(1,3-dimethylbutyl)-N'-phenyl-p-phenylenediamine quinone] which results in decreased expression of ATP6V0C-PS2 mRNA (PMID 38574660)
- [the compound results in increased abundance of N-(1,3-dimethylbutyl)-N'-phenyl-p-phenylenediamine quinone] which results in decreased expression of ATP7A mRNA (PMID 38574660)
- [the compound results in increased abundance of N-(1,3-dimethylbutyl)-N'-phenyl-p-phenylenediamine quinone] which results in increased expression of ATP9A mRNA (PMID 38574660)
- [the compound results in increased abundance of N-(1,3-dimethylbutyl)-N'-phenyl-p-phenylenediamine quinone] which results in decreased expression of ATRN mRNA (PMID 38574660)
- [the compound results in increased abundance of N-(1,3-dimethylbutyl)-N'-phenyl-p-phenylenediamine quinone] which results in decreased expression of AVL9 mRNA (PMID 38574660)
- [the compound results in increased abundance of N-(1,3-dimethylbutyl)-N'-phenyl-p-phenylenediamine quinone] which results in increased expression of AY358078 mRNA (PMID 38574660)
- [the compound results in increased abundance of N-(1,3-dimethylbutyl)-N'-phenyl-p-phenylenediamine quinone] which results in increased expression of AZIN2 mRNA (PMID 38574660)
- [the compound results in increased abundance of N-(1,3-dimethylbutyl)-N'-phenyl-p-phenylenediamine quinone] which results in increased expression of B3GALT4 mRNA (PMID 38574660)
- [the compound results in increased abundance of N-(1,3-dimethylbutyl)-N'-phenyl-p-phenylenediamine quinone] which results in decreased expression of BASP1 mRNA (PMID 38574660)
- [the compound results in increased abundance of N-(1,3-dimethylbutyl)-N'-phenyl-p-phenylenediamine quinone] which results in increased expression of BCAS1 mRNA (PMID 38574660)
- [the compound results in increased abundance of N-(1,3-dimethylbutyl)-N'-phenyl-p-phenylenediamine quinone] which results in decreased expression of BCLAF3 mRNA (PMID 38574660)
- [the compound results in increased abundance of N-(1,3-dimethylbutyl)-N'-phenyl-p-phenylenediamine quinone] which results in decreased expression of BDP1 mRNA (PMID 38574660)
- [the compound results in increased abundance of N-(1,3-dimethylbutyl)-N'-phenyl-p-phenylenediamine quinone] which results in decreased expression of BEND4 mRNA (PMID 38574660)
- [the compound results in increased abundance of N-(1,3-dimethylbutyl)-N'-phenyl-p-phenylenediamine quinone] which results in decreased expression of BHLHB9 mRNA (PMID 38574660)
- [the compound results in increased abundance of N-(1,3-dimethylbutyl)-N'-phenyl-p-phenylenediamine quinone] which results in decreased expression of BHMT mRNA (PMID 38574660)
- [the compound results in increased abundance of N-(1,3-dimethylbutyl)-N'-phenyl-p-phenylenediamine quinone] which results in decreased expression of BLTP1 mRNA (PMID 38574660)
- [the compound results in increased abundance of N-(1,3-dimethylbutyl)-N'-phenyl-p-phenylenediamine quinone] which results in decreased expression of BMPR1A mRNA (PMID 38574660)
- [the compound results in increased abundance of N-(1,3-dimethylbutyl)-N'-phenyl-p-phenylenediamine quinone] which results in decreased expression of BMPR2 mRNA (PMID 38574660)
- [the compound results in increased abundance of N-(1,3-dimethylbutyl)-N'-phenyl-p-phenylenediamine quinone] which results in increased expression of BOLA1 mRNA (PMID 38574660)
- [the compound results in increased abundance of N-(1,3-dimethylbutyl)-N'-phenyl-p-phenylenediamine quinone] which results in increased expression of BORCS8 mRNA (PMID 38574660)
- [the compound results in increased abundance of N-(1,3-dimethylbutyl)-N'-phenyl-p-phenylenediamine quinone] which results in increased expression of BPIFA3 mRNA (PMID 38574660)
- [the compound results in increased abundance of N-(1,3-dimethylbutyl)-N'-phenyl-p-phenylenediamine quinone] which results in decreased expression of BRIP1OS mRNA (PMID 38574660)
- [the compound results in increased abundance of N-(1,3-dimethylbutyl)-N'-phenyl-p-phenylenediamine quinone] which results in increased expression of BRME1 mRNA (PMID 38574660)
- [the compound results in increased abundance of N-(1,3-dimethylbutyl)-N'-phenyl-p-phenylenediamine quinone] which results in decreased expression of BTBD18 mRNA (PMID 38574660)
- [the compound results in increased abundance of N-(1,3-dimethylbutyl)-N'-phenyl-p-phenylenediamine quinone] which results in increased expression of BTBD2 mRNA (PMID 38574660)
- [the compound results in increased abundance of N-(1,3-dimethylbutyl)-N'-phenyl-p-phenylenediamine quinone] which results in decreased expression of C1QL1 mRNA (PMID 38574660)
- [the compound results in increased abundance of N-(1,3-dimethylbutyl)-N'-phenyl-p-phenylenediamine quinone] which results in increased expression of C3 mRNA (PMID 38574660)
- [the compound results in increased abundance of N-(1,3-dimethylbutyl)-N'-phenyl-p-phenylenediamine quinone] which results in decreased expression of C9ORF72 mRNA (PMID 38574660)
- [the compound results in increased abundance of N-(1,3-dimethylbutyl)-N'-phenyl-p-phenylenediamine quinone] which results in increased expression of CACNA1A mRNA (PMID 38574660)
- [the compound results in increased abundance of N-(1,3-dimethylbutyl)-N'-phenyl-p-phenylenediamine quinone] which results in increased expression of CACNA1H mRNA (PMID 38574660)
- [the compound results in increased abundance of N-(1,3-dimethylbutyl)-N'-phenyl-p-phenylenediamine quinone] which results in decreased expression of CALR4 mRNA (PMID 38574660)
- [the compound results in increased abundance of N-(1,3-dimethylbutyl)-N'-phenyl-p-phenylenediamine quinone] which results in increased expression of CAMK1G mRNA (PMID 38574660)
- [the compound results in increased abundance of N-(1,3-dimethylbutyl)-N'-phenyl-p-phenylenediamine quinone] which results in increased expression of CAMK2B mRNA (PMID 38574660)
- [the compound results in increased abundance of N-(1,3-dimethylbutyl)-N'-phenyl-p-phenylenediamine quinone] which results in increased expression of CAMK2N1 mRNA (PMID 38574660)
- [the compound results in increased abundance of N-(1,3-dimethylbutyl)-N'-phenyl-p-phenylenediamine quinone] which results in decreased expression of CAPN7 mRNA (PMID 38574660)
- [the compound results in increased abundance of N-(1,3-dimethylbutyl)-N'-phenyl-p-phenylenediamine quinone] which results in decreased expression of CASP2 mRNA (PMID 38574660)
- [the compound results in increased abundance of N-(1,3-dimethylbutyl)-N'-phenyl-p-phenylenediamine quinone] which results in decreased expression of CASP8AP2 mRNA (PMID 38574660)
- [the compound results in increased abundance of N-(1,3-dimethylbutyl)-N'-phenyl-p-phenylenediamine quinone] which results in increased expression of CATSPERZ mRNA (PMID 38574660)
- [the compound results in increased abundance of N-(1,3-dimethylbutyl)-N'-phenyl-p-phenylenediamine quinone] which results in decreased expression of CBX5 mRNA (PMID 38574660)
- [the compound results in increased abundance of N-(1,3-dimethylbutyl)-N'-phenyl-p-phenylenediamine quinone] which results in increased expression of CBY3 mRNA (PMID 38574660)
- [the compound results in increased abundance of N-(1,3-dimethylbutyl)-N'-phenyl-p-phenylenediamine quinone] which results in increased expression of CC2D1A mRNA (PMID 38574660)
- [the compound results in increased abundance of N-(1,3-dimethylbutyl)-N'-phenyl-p-phenylenediamine quinone] which results in increased expression of CCDC13 mRNA (PMID 38574660)
- [the compound results in increased abundance of N-(1,3-dimethylbutyl)-N'-phenyl-p-phenylenediamine quinone] which results in increased expression of CCDC151 mRNA (PMID 38574660)
- [the compound results in increased abundance of N-(1,3-dimethylbutyl)-N'-phenyl-p-phenylenediamine quinone] which results in decreased expression of CCDC160 mRNA (PMID 38574660)
- [the compound results in increased abundance of N-(1,3-dimethylbutyl)-N'-phenyl-p-phenylenediamine quinone] which results in increased expression of CCDC166 mRNA (PMID 38574660)
- [the compound results in increased abundance of N-(1,3-dimethylbutyl)-N'-phenyl-p-phenylenediamine quinone] which results in increased expression of CCDC179 mRNA (PMID 38574660)
- [the compound results in increased abundance of N-(1,3-dimethylbutyl)-N'-phenyl-p-phenylenediamine quinone] which results in increased expression of CCDC184 mRNA (PMID 38574660)
- [the compound results in increased abundance of N-(1,3-dimethylbutyl)-N'-phenyl-p-phenylenediamine quinone] which results in increased expression of CCDC185 mRNA (PMID 38574660)
- [the compound results in increased abundance of N-(1,3-dimethylbutyl)-N'-phenyl-p-phenylenediamine quinone] which results in increased expression of CCDC187 mRNA (PMID 38574660)
- [the compound results in increased abundance of N-(1,3-dimethylbutyl)-N'-phenyl-p-phenylenediamine quinone] which results in increased expression of CCDC188 mRNA (PMID 38574660)
- [the compound results in increased abundance of N-(1,3-dimethylbutyl)-N'-phenyl-p-phenylenediamine quinone] which results in increased expression of CCDC200 mRNA (PMID 38574660)
- [the compound results in increased abundance of N-(1,3-dimethylbutyl)-N'-phenyl-p-phenylenediamine quinone] which results in decreased expression of CCDC25 mRNA (PMID 38574660)
- [the compound results in increased abundance of N-(1,3-dimethylbutyl)-N'-phenyl-p-phenylenediamine quinone] which results in decreased expression of CCDC69 mRNA (PMID 38574660)
- [the compound results in increased abundance of N-(1,3-dimethylbutyl)-N'-phenyl-p-phenylenediamine quinone] which results in increased expression of CCL27A mRNA (PMID 38574660)
- [the compound results in increased abundance of N-(1,3-dimethylbutyl)-N'-phenyl-p-phenylenediamine quinone] which results in increased expression of CCNA1 mRNA (PMID 38574660)
- [the compound results in increased abundance of N-(1,3-dimethylbutyl)-N'-phenyl-p-phenylenediamine quinone] which results in decreased expression of CCNDBP1 mRNA (PMID 38574660)
- [the compound results in increased abundance of N-(1,3-dimethylbutyl)-N'-phenyl-p-phenylenediamine quinone] which results in decreased expression of CCNE2 mRNA (PMID 38574660)
- [the compound results in increased abundance of N-(1,3-dimethylbutyl)-N'-phenyl-p-phenylenediamine quinone] which results in increased expression of CCR6 mRNA (PMID 38574660)

Compound: N-(1,3-dimethylbutyl)-N'-phenyl-1,4-phenylenediamine (MeSH C016096)
